Organism: Homo sapiens
Category: Metabolite Pathway / Drug Action

Compounds and other labels in the diagram:
Doxapram

Pathway: Doxapram Drug Metabolism Action Pathway (SMP0143010)